A lipid-related gene of Arabidopsis thaliana (LIPID MAPS Proteome Database).

GO function: hydrolase activity (IEA)
GO process: lipid metabolic process (IEA)
Domains: Alpha/Beta hydrolase fold; Partial AB-hydrolase lipase domain

Together, these records describe AT1G18460, alpha/beta-Hydrolases superfamily protein (Arabidopsis thaliana).